nicotine degradation II (pyrrolidine pathway)

Source: MetaCyc pathway diagram

Identifier: PWY-6993

Processes:
1. A + (S)-nicotine => N-methylmyosmine + A(H2)
   catalysed by: PPS_4081; NicA (needs or is activated by Co2+, FMN, Ca2+) (inhibited by Hg2+, Ag+, Cu2+)
2. N-methylmyosmine + H2O => pseudooxynicotine
3. pseudooxynicotine + H2O + O2 => methylamine + hydrogen peroxide + 4-oxo-4-(pyridin-3-yl)butanal
   catalysed by: NicA (needs or is activated by Ca2+, Co2+, FMN) (inhibited by Cu2+, Hg2+, Ag+); Pao (needs or is activated by FAD) (inhibited by Ag+, Cu2+, Co2+, Hg2+)
4. NADP+ + H2O + 4-oxo-4-(pyridin-3-yl)butanal => 4-oxo-4-(3-pyridyl)-butanoate + NADPH + 2 H+
   catalysed by: NicA (needs or is activated by Ca2+, FMN, Co2+) (inhibited by Ag+, Cu2+, Hg2+); Sap
5. H2O + 4-oxo-4-(3-pyridyl)-butanoate + A => 6-hydroxy-3-succinoyl-pyridine + A(H2)
   catalysed by: 3-succinoylpyridine monooxygenase complex (SpmA, SpmB, SpmC)
6. H2O + NADP+ + succinate semialdehyde => succinate + 2 H+ + NADPH
   catalysed by: GabD (inhibited by 3-methylbenzaldehyde); Sad; succinate-semialdehyde dehydrogenase; Rv0234c (needs or is activated by Mg2+); GabD
7. 6-hydroxy-3-succinoyl-pyridine + 2 H+ + O2 + 2 NADH => 2 NAD+ + 2,5-dihydroxypyridine + H2O + succinate semialdehyde
   catalysed by: HspB (needs or is activated by FAD) (inhibited by Cu2+, Zn2+); VppD (needs or is activated by FAD) (inhibited by Cu2+, Zn2+, Cd2+); HspA
8. 2,5-dihydroxypyridine + O2 => H+ + N-formylmaleamate
   catalysed by: NicX; VppE; NicX (needs or is activated by Fe2+); 2,5-dihydroxypyridine dioxygenase (needs or is activated by Fe2+) (inhibited by 2,2'-dipyridyl, EDTA, cyanate, hydrogen peroxide, p-chloromercuribenzoate, N-ethylmaleimide, o-phenanthroline)
9. N-formylmaleamate + H2O => H+ + maleamate + formate
   catalysed by: NicD; VppF
10. H2O + maleamate => ammonium + maleate
   catalysed by: VppG; NicF
11. maleate <=> fumarate
   catalysed by: NicE; MaiA; VppH; MaiA (inhibited by bromoacetate, deoxycholate)
